TCEAL8: innate immunity interactions
Curated in InnateDB. Organism: Homo sapiens.

TCEAL8 interacts with ELAVL1 (physical association; TCEAL8 rna). anti bait coimmunoprecipitation, epithelial cell, cervical cancer cell line, PMID 19322201